Pathway figure: Downregulation of Neurofilament Light Chain Expression in Human Neuronal-Glial Cell Co-Cultures by a Microbiome-Derived Lipopolysaccharide-Induced miRNA-30b-5p
Paper: Downregulation of Neurofilament Light Chain Expression in Human Neuronal-Glial Cell Co-Cultures by a Microbiome-Derived Lipopolysaccharide-Induced miRNA-30b-5p. Aileen I. Pogue, et al. Front Neurol. 2022;13:900048. PMC9263091, F2
Possible Homo sapiens genes, matched automatically to the figure's text: IRF6, RELA, SYT1, GORASP1, WNK1, CD40, ARHGEF7, ASCC1, H3P40, NFKB1, NEFL, TNFSF14

Caption: LPS, present in brain cells affected with AD, has an inhibitory effect on NF-L expression; a human microbiome-derived lipopolysaccharide (LPS)-NF-kB-miRNA-30b-NF-L pathological signaling pathway may be in part responsible for driving altered cytoskeletal dynamics, neuronal atrophy and altered trans-synaptic signaling in stressed human neuronal-glial (HNG) cells in primary culture and in Alzheimer's disease (AD) brain. LPSs are neurotoxic glycolipids derived from the outer cell wall of non-capsulated Gram-negative bacteria; normally they contribute to the integrity of the outer cell wall membrane and protect the cell against the action of bile salts and lipophilic antibiotics (, , ). Both microbial infection and LPS are strong inducers of NF-kB signaling in neurons and other human cell types. miRNA-30b is under transcriptional control by NF-kB, and the neuron-specific NF-L chain mRNA-3'-UTR is a target for miRNA-30b. Other miRNAs may be involved (see ). Disruption and insufficiency of NF-L abundance within the neuron are in part responsible for disturbances in neuronal cytoarchitecture, atrophy, and synaptic aberrations as is observed in stressed human brain cells and in AD-affected neocortex.
